EC 1.8.1.8: protein-disulfide reductase (BRENDA) (part 1 of 2)
Synonyms: AhpF, disulfide reductase, EC 1.6.4.4, ERdj5, ERp16, HvTrxh2, insulin-glutathione transhydrogenase, LpdA, MA3736, MdrA, More, NAD(P)H:protein-disulfide oxidoreductase, NADH-linked disulfide reductase, panthethine 4'4-diphosphate-specific reductase, PDI reductase, PDO, PH1130 protein, PhDsb, protein disulfide isomerase reductase, protein disulfide oxidoreductase, protein disulfide reductase, protein-disulfide oxidoreductase, protein-disulfide reductase (NAD(P)H), reductase, protein disulfide, thiol-disulfide oxidoreductase, WhiB1, WhiB1/Rv3219
BRENDA pathways: non-pathway related

Protein in Mycobacterium tuberculosis: gene lpdA [Argyrou 2004]; studied in [Garg 2007]
Reaction and mechanism in Mycobacterium tuberculosis: protein-dithiol + NAD(P)+ = protein-disulfide + NAD(P)H + H+ (detailed reaction mechanism) [Argyrou 2004]
Natural substrates and products in Mycobacterium tuberculosis: protein disulfide + NAD(P)H <=> protein dithiol + NAD(P)+ [Argyrou 2004]
Substrates and products in Mycobacterium tuberculosis: 2,6-dimethyl-1,4-benzoquinone + NAD(P)H -> 2,6-dimethyl-1,4-benzoquinol + NAD(P)+ [Argyrou 2004]; 5-hydroxy-1,4-naphthoquinone + NAD(P)H -> 5-hydroxy-1,4-naphthoquinol + NAD(P)+ [Argyrou 2004]; enzyme cannot catalyze the reduction of lipoyl substrates, because it lacks one of two cysteine residues involved in dithiol-disulfide interchange with lipoyl substrates and a His-Glu pair involved in general acid catalysis, no reduction of disulfide-bonded substrates [Argyrou 2004]; NAD+ + NADH -> NADH + NAD+ (enzyme-catalyzed interconversion) [Argyrou 2004]; thio-NAD+ + NAD(P)H -> NAD+ + thio-NAD(P)H [Argyrou 2004]; insulin disulfide + ? -> ? [Garg 2007]
Cofactors in Mycobacterium tuberculosis: FAD (tightly but noncovalentyl bound, 1 molecule per subunit, reaction mechanism) [Argyrou 2004]; NADP+ (tightly but noncovalentyl bound, 1 molecule per subunit, physiological cofactor) [Argyrou 2004]
Inhibitors (-) in Mycobacterium tuberculosis: 2'-phospho-ADP-ribose (inhibition of 2,6-dimethyl-1,4-benzoquinone reduction) [Argyrou 2004]; NADP+ (inhibition of 2,6-dimethyl-1,4-benzoquinone reduction) [Argyrou 2004]
Ki in Mycobacterium tuberculosis: 0.000006 mM for NADP+ [Argyrou 2004]; 0.0008 mM for 2'-phospho-ADP-ribose [Argyrou 2004]
KM in Mycobacterium tuberculosis: steady-state kinetics, ping-pong kinetic mechanism with NAD(P)H and 2,6-dimethyl-1,4-benzoquinone or 5-hydroxy-1,4-naphthoquinone [Argyrou 2004]; 0.00039 mM for 5-hydroxy-1,4-naphthoquinone (pH 7.5, 25°C, NADPH) [Argyrou 2004]; 0.00044 mM for NADPH (pH 7.5, 25°C, with 5-hydroxy-1,4-naphthoquinone) [Argyrou 2004]; 0.00053 mM for NADPH (pH 7.5, 25°C, with 2,6-dimethyl-1,4-benzoquinone) [Argyrou 2004]; 0.0016 mM for 2,6-dimethyl-1,4-benzoquinone (pH 7.5, 25°C, NADPH) [Argyrou 2004]; 0.0054 mM for thio-NAD+ (pH 7.5, 25°C, with NADH) [Argyrou 2004]; 0.0055 mM for 5-hydroxy-1,4-naphthoquinone (pH 7.5, 25°C, NADH) [Argyrou 2004]; 0.011 mM for 2,6-dimethyl-1,4-benzoquinone (pH 7.5, 25°C, NADH) [Argyrou 2004]; 0.018 mM for thio-NAD+ (pH 7.5, 25°C, with NADPH) [Argyrou 2004]; 0.028 mM for NADH (pH 7.5, 25°C, with 5-hydroxy-1,4-naphthoquinone) [Argyrou 2004]; 0.036 mM for NADH (pH 7.5, 25°C, with 2,6-dimethyl-1,4-benzoquinone) [Argyrou 2004]
kcat in Mycobacterium tuberculosis: 0.0077 s-1 for 2,6-dimethyl-1,4-benzoquinone (pH 7.5, 25°C, NADPH) [Argyrou 2004]; 0.0077 s-1 for NADPH (pH 7.5, 25°C, with 2,6-dimethyl-1,4-benzoquinone) [Argyrou 2004]; 0.0079 s-1 for 5-hydroxy-1,4-naphthoquinone (pH 7.5, 25°C, NADPH) [Argyrou 2004]; 0.0079 s-1 for NADPH (pH 7.5, 25°C, with 5-hydroxy-1,4-naphthoquinone) [Argyrou 2004]; 0.0087 s-1 for thio-NAD+ (pH 7.5, 25°C, NAD(P)H) [Argyrou 2004]; 0.0087 s-1 for NAD(P)H (pH 7.5, 25°C, with thio-NAD+) [Argyrou 2004]; 2.5 s-1 for 5-hydroxy-1,4-naphthoquinone (pH 7.5, 25°C, NADH) [Argyrou 2004]; 2.5 s-1 for NADH (pH 7.5, 25°C, with 5-hydroxy-1,4-naphthoquinone) [Argyrou 2004]; 2.8 s-1 for 2,6-dimethyl-1,4-benzoquinone (pH 7.5, 25°C, NADH) [Argyrou 2004]; 2.8 s-1 for NADH (pH 7.5, 25°C, with 2,6-dimethyl-1,4-benzoquinone) [Argyrou 2004]; 3.6 s-1 for thio-NAD+ (pH 7.5, 25°C, NADH) [Argyrou 2004]; 3.6 s-1 for NADH (pH 7.5, 25°C, with thio-NAD+) [Argyrou 2004]
Specific activity in Mycobacterium tuberculosis: cell extract: 1.56 U/mg, after purification: 8.17 U/mg, one unit is defined as the amount of protein that produces an increase in 0.1 OD in 1 min at 650 nm [Garg 2007]
Subunits in Mycobacterium tuberculosis: tetramer [Argyrou 2004]; homodimer (2 * 14000, SDS-PAGE) [Garg 2007]
Molecular weight in Mycobacterium tuberculosis: 14000 Da (2 * 14000, SDS-PAGE) [Garg 2007]; 29000 Da (gel filtration) [Garg 2007]
pH optimum in Mycobacterium tuberculosis: 7.5 (assay at) [Argyrou 2004]
Temperature optimum in Mycobacterium tuberculosis: 25 °C (assay at) [Argyrou 2004]
Crystal structure in Mycobacterium tuberculosis: purified recombinant His-tagged enzyme LpdA, hanging drop vapour diffusion method at room temperature, 0.003 ml protein solution containing 25 mg/ml protein, 10 mM HEPES, pH 7.5, mixed with 0.002 ml precipitant solution containing 0.1 M trisodium citrate, pH 5.4-5.8, 2.5-5.0% PEG 6000, 3-7 days depending on the pH, crystallization takes longer at higher pH-value, crystals are immersed in 10% PEG 6000, 100 mM MES, pH 5.75, and 25% glycerol, X-ray diffraction structure determination and analysis at 2.8 A resolution [Argyrou 2004]
Cloning in Mycobacterium tuberculosis: gene lpdA, expression in Escherichia coli strain BL21(DE3) as His-tagged protein [Argyrou 2004]; expressed in Escherichia coli [Garg 2007]
Purification in Mycobacterium tuberculosis: recombinant His-tagged enzyme from Escherichia coli [Argyrou 2004]; Ni2+-NTA affinity chromatography [Garg 2007]
Names used in Mycobacterium tuberculosis: LpdA [Argyrou 2004]; enzyme is a member of the flavoprotein disulfide reductase family of enzymes [Argyrou 2004]; protein disulfide reductase [Garg 2007]; WhiB1 (wild type enzyme) [Garg 2007]; WhiB1/Rv3219 (recombinant enzyme) [Garg 2007]

Protein in Pyrococcus furiosus: studied in [Ladenstein 2006, Bartolucci 2001, Ren 2001, Pedone 2005, Scirè 2010]
Substrates and products in Pyrococcus furiosus: insulin disulfide + ? -> ? [Ladenstein 2006]; protein disulfide + NAD(P)H -> protein dithiol + NAD(P)+ [Ladenstein 2006]; insulin disulfide + NADPH -> ? [Bartolucci 2001]; computational analysis reveals the different behavior of the two active sites [Pedone 2005]
Cofactors in Pyrococcus furiosus: NADH [Ladenstein 2006]; NADPH [Ladenstein 2006]
Metals and ions in Pyrococcus furiosus: Zn2+ (in the crystal unit cell two neighboring PfPDO molecules are associated by two zinc ions to form a dimer in the crystal) [Ren 2001]
Subunits in Pyrococcus furiosus: dimer (in the crystalline state via two zinc binding sites and an ionic network) [Ladenstein 2006]; monomer [Ladenstein 2006]; x * 26000, SDS-PAGE [Bartolucci 2001]; x * 25649, electrospray mass spectrometry [Bartolucci 2001]
Molecular weight in Pyrococcus furiosus: 25649 Da (x * 25649, electrospray mass spectrometry) [Bartolucci 2001]; 26000 Da (x * 26000, SDS-PAGE) [Bartolucci 2001]
pH optimum in Pyrococcus furiosus: 7 [Pedone 2005]
pI in Pyrococcus furiosus: 4.9 (isoelectric focusing) [Bartolucci 2001]
pH stability in Pyrococcus furiosus: 5.8 (the residual amide II band intensity is higher at pH 5.8 than at pH 7.0 suggesting that the acidic pH induces a more compact structure At pH 5.8, pH not optimum for the activity, and at 10°C and 100°C, the alpha2 helix region, where the N-terminal active site is localized, is less flexible than at pH 7.0 and pH 10.0) [Pedone 2005]; 7 (the residual amide II band intensity is higher at pH 5.8 than at pH 7.0 suggesting that the acidic pH induces a more compact structure. At pH 5.8, pH not optimum for the activity, and at 10°C and 100°C, the alpha2 helix region, where the N-terminal active site is localized, is less flexible than at pH 7.0 and pH 10.0) [Pedone 2005]; 10 (at pH 10.0 the protein undergoes partial unfolding. Decrease in alpha-helix content at pH 10.0, whereas the beta-sheet content remains unaltered. At pH 5.8, pH not optimum for the activity, and at 10°C and 100°C, the alpha2 helix region, where the N-terminal active site is localized, is less flexible than at pH 7.0 and pH 10.0. The C terminal active site at 20°C shows a reduced flexibility at all pH values, while at 100°C the flexibility increases with the pH, with a high value at pH 7.0) [Pedone 2005]
Thermal stability in Pyrococcus furiosus: 90 °C (3 h, no loss of activity) [Bartolucci 2001]; pH affects differently the thermostability of alpha-helices and beta-sheets [Pedone 2005]; 20 °C (the C terminal active site at 20°C shows a reduced flexibility at all pH values, while at 100°C the flexibility increases with the pH, with a high value at pH 7.0) [Pedone 2005]; 100 °C (flexibility increases with the pH, with a high value at pH 7.0) [Pedone 2005]
Stability in Pyrococcus furiosus: The structure and thermal stability of the protein are analyzed under different conditions by Fourier transform infrared spectroscopy and Molecular Dynamics simulations. The effects of SDS, pH, and temperature on the protein structure are characterized. The data indicated that pD affects differently the thermostability of alpha-helices and beta-sheets, and that 0.5% or higher SDS concentration have a significant repercussion on the structure [Pedone 2005]; the enzyme is highly piezostable. The effect of pressure on the molecule is not uniform and that different areas of the protein can have different local compressibility and resistance to high hydrostatic pressure. alpha-Helices are more sensitive than beta-sheets to pressure up to 5 kbar, whilst within 5.1-8.0 kbar the loss of eta-sheets is more pronounced than the loss of alpha-helices [Scirè 2010]
Storage in Pyrococcus furiosus: -20°C, stable fo at least 3 months without any loss of activity [Bartolucci 2001]
Organic solvents in Pyrococcus furiosus: SDS (The secondary structure of the protein is not affected by 0.1 or 0.2% of SDS. In the presence of 0.5%, the intensity of the alpha-helix band decreases markedly while the intensity of the beta-sheet band is slightly affected. In the presence of 0.7% SDS the beta-sheet band intensity decreases further and in the presence of 4% SDS it results very low) [Pedone 2005]
Crystal structure in Pyrococcus furiosus: sitting-drop vapor diffusion method, crystals belong to the hexagonal space group P6522 with cell dimensions of a = b = 110.3 and c = 68.5 and with one molecule in the asymmtric unit. The structure is solved by multiple isomorphous replacement including anomalous scattering data. The structure is refined to 1.9 resolution [Ren 2001]
Cloning in Pyrococcus furiosus: expression in Escherichia coli [Bartolucci 2001]
Names used in Pyrococcus furiosus: PDO [Ladenstein 2006]; protein disulfide oxidoreductase [Ladenstein 2006]; PfPDO [Pedone 2005]

Protein in Methanosarcina acetivorans: studied in [Lessner 2007]; MA_1658 (Q8TQ93) [Yenugudhati 2016]
Natural substrates and products in Methanosarcina acetivorans: protein disulfide + NADH -> protein dithiol + NAD+ (the activity of MdrA and the organization of mdrA in a transcriptional unit with oxidative stress genes are consistent with a role in the oxidative stress response of Methanosarcina acetivorans) [Lessner 2007]
Substrates and products in Methanosarcina acetivorans: protein disulfide + NADH -> protein dithiol + NAD+ [Lessner 2007]; coenzyme M disulfide + 5,5'-dithiobis(2-nitrobenzoic acid) -> 2 coenzyme M + thionitrobenzoate [Yenugudhati 2016]; coenzyme M disulfide + glutathione disulfide -> 2 coenzyme M + glutathione [Yenugudhati 2016]; insulin disulfide + 2 coenzyme A -> insulin + coenzyme A disulfide [Yenugudhati 2016]; insulin disulfide + 2 coenzyme M -> insulin + coenzyme M disulfide [Yenugudhati 2016]
Cofactors in Methanosarcina acetivorans: NADH [Lessner 2007]; coenzyme M [Yenugudhati 2016]; no cofactor: coenzyme B [Yenugudhati 2016]
Metals and ions in Methanosarcina acetivorans: Iron-sulfur cluster (the enzyme contains an intermolecular Fe-S cluster that controls oligomerization as a mechanism to regulate protein disulfide reductase activity) [Lessner 2007]
KM in Methanosarcina acetivorans: 2.2 mM for coenzyme M (pH 6.8, 50°C) [Yenugudhati 2016]; 4.1 mM for coenzyme A (pH 6.8, 50°C) [Yenugudhati 2016]; 8.9 mM for glutathione disulfide (pH 6.8, 50°C) [Yenugudhati 2016]
Subunits in Methanosarcina acetivorans: monomer (1 * 11500, calculated and SDS-PAGE) [Yenugudhati 2016]
Molecular weight in Methanosarcina acetivorans: 12000 Da (gel filtration) [Yenugudhati 2016]
Crystal structure in Methanosarcina acetivorans: crystal structure exhibits a classic thioredoxin-glutaredoxin fold comprising three alpha-helices surrounding four antiparallel beta-sheets. The crystal lattice has four monomers in a dimer of dimers arrangement. A cadmium ion is found within the active site of each monomer, and two cadmium ions stabilize the N-terminal tails and dimer interfaces. CoMSH and glutathione bind to the active site of methanoredoxin similar to the binding of glutathione in glutaredoxin [Yenugudhati 2016]
Cloning in Methanosarcina acetivorans: overexpression in Escherichia coli [Lessner 2007]
Names used in Methanosarcina acetivorans: MA3736 [Lessner 2007]; MdrA [Lessner 2007]; glutaredoxin [Yenugudhati 2016]; MA_1658 [Yenugudhati 2016]; methanoredoxin [Yenugudhati 2016]

Protein in Pisum sativum: studied in [Hatch 1960]
Substrates and products in Pisum sativum: NAD(P)H + protein disulfide -> NAD(P)+ + protein dithiol (reaction rate with NADPH is approximately twice that with NADH) [Hatch 1960]
Cofactors in Pisum sativum: NADH (reaction rate with NADPH is approximately twice of that with NADH) [Hatch 1960]; NADPH (reaction rate with NADPH is approximately twice of that with NADH) [Hatch 1960]
Inhibitors (-) in Pisum sativum: AgNO3 (0.009 mM, 66% inhibition) [Hatch 1960]; arsenite (0.15 mM, complete inhibition) [Hatch 1960]; CdSO4 (0.005 mM, 91% inhibition) [Hatch 1960]; CuSO4 (0.015 mM, complete inhibition) [Hatch 1960]; HgCl2 (0.002 mM, 92% inhibition) [Hatch 1960]; iodoacetate (0.054 mM, 57% inhibition) [Hatch 1960]; p-chloromercuribenzoate (0.054 mM, 88% inhibition) [Hatch 1960]; ZnSO4 (0.003 mM, 82% inhibition) [Hatch 1960]
KM in Pisum sativum: 0.002 mM for NADPH [Hatch 1960]
Source tissue in Pisum sativum: root [Hatch 1960]; seed [Hatch 1960]; shoot [Hatch 1960]
pH optimum in Pisum sativum: 6.9-7.4 [Hatch 1960]
pH range in Pisum sativum: 6.2-7.8 (pH 6.2: about 50% of activity maximum, pH 7.8: about 20% of activity maximum) [Hatch 1960]
pH stability in Pisum sativum: 5.5 (5°C or 22°C, irreversible inactivation) [Hatch 1960]
Thermal stability in Pisum sativum: 60 °C (10 min, stable) [Hatch 1960]; 70 °C (10 min, complete inactivation) [Hatch 1960]
Storage in Pisum sativum: -15°C, 8 weeks, stable [Hatch 1960]

Protein in Priestia megaterium: studied in [Swerdlow 1983, Swerdlow 1979]
Substrates and products in Priestia megaterium: the enzyme is active only on disulfides containing pantethine 4',4"-diphosphate moieties, including pantethine 4',4"-diphosphate, oxidized coenzyme A, and coenzyme A in disulfide linkage to acyl carrier protein [Swerdlow 1983]; NADH + CoA-SS-CoA + H+ -> NAD+ + CoA [Swerdlow 1983, Swerdlow 1979]; NADH + pantethine 4',4''-diphosphate -> NAD+ + 4'-phosphopantetheine [Swerdlow 1983]; the partially purified enzyme has no activity with cystine, GSSG or lipoic acid, and has high activity only with disulfides containing pantethine 4,4-diphosphate moieties either alone or as part of CoA. The enzyme utilizes only NADH as a reductant and is inactive with NADPH [Swerdlow 1979]; NADH + CoA-SS-pantetheine-4'-phosphate -> NAD+ + CoA + 4'-phosphopantetheine [Swerdlow 1979]; NADH + pantethine 4',4''-diphosphate + H+ -> NAD+ + 4'-phosphopantetheine [Swerdlow 1979]
Cofactors in Priestia megaterium: FAD (contains one molecule of flavin adenine dinucleotide per subunit) [Swerdlow 1983]
Inhibitors (-) in Priestia megaterium: arsenite [Swerdlow 1983]; N-ethylmaleimide [Swerdlow 1983]
KM in Priestia megaterium: 0.65 mM for pantethine 4',4''-diphosphate [Swerdlow 1983]; 7.4 mM for CoA-SS-CoA [Swerdlow 1983]
Source tissue in Priestia megaterium: cell culture (the enzyme is at a low level in log-phase cells but increases up to 10fold early in the stationary phase and has a similar specific activity in both the mother cell and the forespore compartment. The enzyme activity falls only slowly during spore germination and outgrowth) [Swerdlow 1983]; spore (highest level in cells late in sporulation and in dormant spores) [Swerdlow 1979]
Subunits in Priestia megaterium: dimer (2 * 55000, SDS-PAGE) [Swerdlow 1983]
Molecular weight in Priestia megaterium: 55000 Da (2 * 55000, SDS-PAGE) [Swerdlow 1983]; 122000 Da (gel filtration) [Swerdlow 1983]
pH optimum in Priestia megaterium: 6.8 (substrate: pantethine 4',4''-diphosphate) [Swerdlow 1983]
pH range in Priestia megaterium: seven times as active in phosphate buffer as in Tris at the same pH [Swerdlow 1983]
Names used in Priestia megaterium: NADH-linked disulfide reductase [Swerdlow 1983, Swerdlow 1979]; panthethine 4'4-diphosphate-specific reductase [Swerdlow 1983]

Protein in Salmonella enterica subsp. enterica serovar Typhimurium: studied in [Poole 2005]
Natural substrates and products in Salmonella enterica subsp. enterica serovar Typhimurium: the disulfide reductase system varies with the organism, overview [Poole 2005]; peroxiredoxin disulfide + NADH => reduced peroxiredoxin + NAD+ (enzyme recycles peroxiredoxin AhpC, enzyme acts in a catalytic cycle reaction together with peroxidase forming the bacterial alkyl hydroperoxide reductase system, formerly known as F-52a) [Poole 2005]
Substrates and products in Salmonella enterica subsp. enterica serovar Typhimurium: DTNB + NAD(P)H -> 5-mercapto-2-nitrobenzoate + NAD(P)+ [Poole 2005]; enzyme contains the CXXCD motif required in thioredoxin reductase for the dithiol-disulfide interchange reaction with thioredoxin corresponding to Cys345 and Cys348 in the enzyme, the enzyme is a thioredoxin reductase-like flavoprotein disulfide reductase, AhpF utilizes the CXXCD motif domain for electron shuttling to AhpC substrate, activity requires conformational changes, catalytic cycle, overview [Poole 2005]; peroxiredoxin disulfide + NAD(P)H => reduced peroxiredoxin + NAD(P)+ [Poole 2005]
Cofactors in Salmonella enterica subsp. enterica serovar Typhimurium: FAD (binding domain structure, residues 210-327 and 450-521, flavoenzyme, the redox-active disulfide in the N-terminal domain, Cys129-Cys132, of the enzyme is in functional communication with the thioredoxin reductase-like disulfide center in the C-terminal portion, Cys345-Cys348, and with FAD) [Poole 2005]; NAD(P)H (NADH/SS binding domain structure, residues 328-449, physiological reductant is NADH, NADH is strongly favoured over NADPH) [Poole 2005]
Inhibitors (-) in Salmonella enterica subsp. enterica serovar Typhimurium: enzyme is inhibited by alkylation of either pair of Cys residues, i.e. Cys129-Cys132, or Cys345-Cys348 [Poole 2005]
Variants in Salmonella enterica subsp. enterica serovar Typhimurium: enzyme is inhibited by mutation of either pair of Cys residues, i.e. Cys129-Cys132, or Cys345-Cys348, construction and functional analysis of a chimeric mutant enzyme comprising the enzymes N-terminal domain attached to the N-terminus of thioredoxin reductase from Escherichia coli, the chimeric mutant can reduce thioredoxin, which the wild-type AhpF is not capable of, overview [Poole 2005]
Subunits in Salmonella enterica subsp. enterica serovar Typhimurium: the redox-active disulfide in the N-terminal domain, Cys129-Cys132, of the enzyme is in functional communication with the thioredoxin reductase-like disulfide center in the C-terminal portion, Cys345-Cys348, and with FAD [Poole 2005]
Temperature optimum in Salmonella enterica subsp. enterica serovar Typhimurium: 25 °C (assay at) [Poole 2005]
Crystal structure in Salmonella enterica subsp. enterica serovar Typhimurium: analysis of the X-ray structure at 2.0 A resolution [Poole 2005]
Names used in Salmonella enterica subsp. enterica serovar Typhimurium: AhpF [Poole 2005]; disulfide reductase [Poole 2005]

Protein in Homo sapiens: studied in [Tomazzolli 2006, Jeong 2008]
Substrates and products in Homo sapiens: insulin disulfide + NADPH -> ? [Jeong 2008]
Cofactors in Homo sapiens: NADPH [Jeong 2008]
Localisation in Homo sapiens: endoplasmic reticulum (ERp16 mediates disulfide bond formation in the endoplasmic reticulum and plays an important role in cellular defense against prolonged ER stress) [Jeong 2008]
Source tissue in Homo sapiens: colon [Jeong 2008]
Subunits in Homo sapiens: dimer (2 * 16400, SDS-PAGE) [Jeong 2008]
Molecular weight in Homo sapiens: 16400 Da (2 * 16400, SDS-PAGE) [Jeong 2008]; 34900 Da (gel filtration) [Jeong 2008]
Cloning in Homo sapiens: expression in Escherichia coli. Expression of ERp16 in HeLa cells inhibits the induction of apoptosis by agents that elicit ER stress, including brefeldin A, tunicamycin, and dithiothreitol [Jeong 2008]
Purification in Homo sapiens: recombinant enzyme [Jeong 2008]
Names used in Homo sapiens: disulfide reductase [Tomazzolli 2006]; PDI reductase [Tomazzolli 2006]; protein disulfide isomerase reductase [Tomazzolli 2006]; ERp16 [Jeong 2008]; thiol-disulfide oxidoreductase [Jeong 2008]

Protein in Pyrococcus horikoshii: studied in [Ladenstein 2006]; PH1130 (O58857) [Kuroita 2007]
Substrates and products in Pyrococcus horikoshii: protein disulfide + NAD(P)H -> protein dithiol + NAD(P)+ [Ladenstein 2006]
Cofactors in Pyrococcus horikoshii: NADH [Ladenstein 2006]; NADPH [Ladenstein 2006]
Subunits in Pyrococcus horikoshii: x * 16500, calculatzd from sequence [Kuroita 2007]
Molecular weight in Pyrococcus horikoshii: 16500 Da (x * 16500, calculatzd from sequence) [Kuroita 2007]
pI in Pyrococcus horikoshii: 9.23 (calculated from sequence) [Kuroita 2007]
Cloning in Pyrococcus horikoshii: expression in Escherichia coli [Kuroita 2007]
Names used in Pyrococcus horikoshii: PDO [Ladenstein 2006]; protein disulfide oxidoreductase [Ladenstein 2006]; PH1130 protein [Kuroita 2007]; PhDsb [Kuroita 2007]; protein-disulfide oxidoreductase [Kuroita 2007]

Protein in Hordeum vulgare: studied in [Hatch 1960, Maeda 2006]
Substrates and products in Hordeum vulgare: NAD(P)H + protein disulfide -> NAD(P)+ + protein dithiol [Hatch 1960]; barley alpha-amylase/subtilisin inhibitor + ? -> ? [Maeda 2006]
Source tissue in Hordeum vulgare: root [Hatch 1960]; seed [Hatch 1960]; shoot [Hatch 1960]
Storage in Hordeum vulgare: -15°C, 8 weeks, stable [Hatch 1960]
Crystal structure in Hordeum vulgare: hanging-drop vapour diffusion method [Maeda 2006]
Cloning in Hordeum vulgare: expressed in Escherichia coli [Maeda 2006]
Purification in Hordeum vulgare: HisTrap column chromatography and HiLoad Superdex 16/60 75 gel filtration [Maeda 2006]
Names used in Hordeum vulgare: HvTrxh2 [Maeda 2006]

Protein in Mus musculus: Dnajc10 (Q9DC23) [Hagiwara 2011]
Cofactors in Mus musculus: thioredoxin (the enzyme contains six thioredoxin domains) [Hagiwara 2011]
Function in Mus musculus: metabolism (protein disulfide reductase ERdj5 mediates endoplasmic reticulum-associated degradation in concert with EDEM1) [Hagiwara 2011]
Crystal structure in Mus musculus: sitting drop vapor diffusion method, using 10% (w/v) PEG 8000, 100 mM HEPES (pH 7.5), and 8 mM cystin at 20°C [Hagiwara 2011]
Cloning in Mus musculus: expressed in Escherichia coli and in HEK-293 cells [Hagiwara 2011]
Purification in Mus musculus: Superdex 200 gel filtration [Hagiwara 2011]
Names used in Mus musculus: ERdj5 [Hagiwara 2011]; protein disulfide reductase [Hagiwara 2011]

Protein in Thermotoga maritima: studied in [Ladenstein 2006]
Substrates and products in Thermotoga maritima: insulin disulfide + NAD(P)H -> ? + NAD(P)+ [Ladenstein 2006]; protein disulfide + NAD(P)H -> protein dithiol + NAD(P)+ [Ladenstein 2006]
Cofactors in Thermotoga maritima: NADH [Ladenstein 2006]; NADPH [Ladenstein 2006]
Names used in Thermotoga maritima: PDO [Ladenstein 2006]; protein disulfide oxidoreductase [Ladenstein 2006]

Protein in Thermus thermophilus: TT_C0486 (Q72KI9) [Pedone 2014]
Substrates and products in Thermus thermophilus: insulin disulfide + dithiothreitol -> insulin + dithiothreitol disulfide [Pedone 2014]; in a hybrid redox couple with Sulfolobus solfataricus thioredoxin reductase, thioredoxin reductase is able to reduce PDO in a concentration dependent manner with a calculated KM value of 34.72 microM [Pedone 2014]
Subunits in Thermus thermophilus: x * 25400, calculated, x * 27000, SDS-PAGE [Pedone 2014]
pI in Thermus thermophilus: 5.4 (calculated) [Pedone 2014]
Cloning in Thermus thermophilus: expression in Escheirchia coli [Pedone 2014]
Names used in Thermus thermophilus: TTC0486 [Pedone 2014]

Protein in Zea mays: studied in [Hatch 1960]
Substrates and products in Zea mays: NAD(P)H + protein disulfide -> NAD(P)+ + protein dithiol [Hatch 1960]
Source tissue in Zea mays: root [Hatch 1960]; seed [Hatch 1960]; shoot [Hatch 1960]
Storage in Zea mays: -15°C, 8 weeks, stable [Hatch 1960]

Protein in Thermococcus kodakarensis: studied in [Ladenstein 2006]
Substrates and products in Thermococcus kodakarensis: protein disulfide + NAD(P)H -> protein dithiol + NAD(P)+ [Ladenstein 2006]
Cofactors in Thermococcus kodakarensis: NADH [Ladenstein 2006]; NADPH [Ladenstein 2006]
Names used in Thermococcus kodakarensis: PDO [Ladenstein 2006]; protein disulfide oxidoreductase [Ladenstein 2006]

Protein in Thermococcus onnurineus: TON_0319 (B6YTB7) [Lim 2017, Choi 2016]
Substrates and products in Thermococcus onnurineus: SurR disulfide + NADH + H+ -> SurR + NAD+ (substrate is a transcription factor involved in the sulfur response) [Lim 2017]; a redox couple consiting of protein disulfide oxidoreductase and thioredoxin reductase TON_1603 has intracellular cystine-reducing activity, permitting recycling of cysteine. Cysteine or cystine is essentially required for DMSO reduction by whole cells and cell extracts [Choi 2016]
Cofactors in Thermococcus onnurineus: NADH [Lim 2017]
Subunits in Thermococcus onnurineus: x * 26000, SDS-PAGE [Lim 2017]
Names used in Thermococcus onnurineus: TON_0319 [Lim 2017]

References:
[Hatch 1960] Hatch, M.D.; Turner, J.F. A protein disulfide reductase from pea seeds (1960), Biochem. J., 76, 556-562.
[Poole 2005] Poole, L.B. Bacterial defenses against oxidants: mechanistic features of cysteine-based peroxidases and their flavoprotein reductases (2005), Arch. Biochem. Biophys., 433, 240-254.
[Argyrou 2004] Argyrou, A.; Vetting, M.W.; Blanchard, J.S. Characterization of a new member of the flavoprotein disulfide reductase family of enzymes from Mycobacterium tuberculosis (2004), J. Biol. Chem., 279, 52694-52702.
[Garg 2007] Garg, S.K.; Suhail Alam, M.; Soni, V.; Radha Kishan, K.V.; Agrawal, P. Characterization of Mycobacterium tuberculosis WhiB1/Rv3219 as a protein disulfide reductase (2007), Protein Expr. Purif., 52, 422-432.
[Tomazzolli 2006] Tomazzolli, R.; Serra, M.D.; Bellisola, G.; Colombatti, M.; Guella, G. A fluorescence-based assay for the reductase activity of protein disulfide isomerase (2006), Anal. Biochem., 350, 105-112.
[Ladenstein 2006] Ladenstein, R.; Ren, B. Protein disulfides and protein disulfide oxidoreductases in hyperthermophiles (2006), FEBS J., 273, 4170-4185.
[Maeda 2006] Maeda, K.; Haegglund, P.; Finnie, C.; Svensson, B.; Henriksen, A. Structural basis for target protein recognition by the protein disulfide reductase thioredoxin (2006), Structure, 14, 1701-1710.
[Swerdlow 1983] Swerdlow, R.D.; Setlow, P. Purification and characterization of a Bacillus megaterium disulfide reductase specific for disulfides containing pantethine 4',4"-diphosphate (1983), J. Bacteriol., 153, 475-484.
[Swerdlow 1979] Swerdlow, R.D.; Green, C.L.; Setlow, B.; Setlow, P. Identification of an NADH-linked disulfide reductase from Bacillus megaterium specific for disulfides containing pantethine 4',4''-diphosphate moieties (1979), J. Biol. Chem., 254, 6835-6837.
[Lessner 2007] Lessner, D.J.; Ferry, J.G. The archaeon Methanosarcina acetivorans contains a protein disulfide reductase with an iron-sulfur cluster (2007), J. Bacteriol., 189, 7475-7484.
[Jeong 2008] Jeong, W.; Lee, D.Y.; Park, S.J.; Rhee, S.G. ERp16, an endoplasmic reticulum-resident thiol-disulfide oxidoreductase: biochemical properties and role in apoptosis induced by endoplasmic reticulum stress (2008), J. Biol. Chem., 283, 25557-25566.
[Kuroita 2007] Kuroita, T.; Kanno, T.; Kawai, A.; Kawakami, B.; Oka, M.; Endo, Y.; Tozawa, Y. Functional similarities of a thermostable protein-disulfide oxidoreductase identified in the archaeon Pyrococcus horikoshii to bacterial DsbA enzymes (2007), Extremophiles, 11, 85-94.
[Bartolucci 2001] Bartolucci, S.; de Pascale, D.; Rossi, M. Protein disulfide oxidoreductase from Pyrococcus furiosus: biochemical properties (2001), Methods Enzymol., 334, 62-73.
[Ren 2001] Ren, B.; Ladenstein, R. Protein disulfide oxidoreductase from Pyrococcus furiosus: structural properties (2001), Methods Enzymol., 334, 74-88.
[Hagiwara 2011] Hagiwara, M.; Maegawa, K.; Suzuki, M.; Ushioda, R.; Araki, K.; Matsumoto, Y.; Hoseki, J.; Nagata, K.; Inaba, K. Structural basis of an ERAD pathway mediated by the ER-resident protein disulfide reductase ERdj5 (2011), Mol. Cell, 41, 432-444.
[Yenugudhati 2016] Yenugudhati, D.; Prakash, D.; Kumar, A.K.; Kumar, R.S.; Yennawar, N.H.; Yennawar, H.P.; Ferry, J.G. Structural and biochemical characterizations of methanoredoxin from Methanosarcina acetivorans, a glutaredoxin-like enzyme with coenzyme M-dependent protein disulfide reductase activity (2016), Biochemistry, 55, 313-321 .
[Pedone 2014] Pedone, E.; Fiorentino, G.; Pirone, L.; Contursi, P.; Bartolucci, S.; Limauro, D. Functional and structural characterization of protein disulfide oxidoreductase from Thermus thermophilus HB27 (2014), Extremophiles, 18, 723-731 .
[Lim 2017] Lim, J.K.; Jung, H.C.; Kang, S.G.; Lee, H.S. Redox regulation of SurR by protein disulfide oxidoreductase in Thermococcus onnurineus NA1 (2017), Extremophiles, 21, 491-498 .
[Choi 2016] Choi, A.R.; Kim, M.S.; Kang, S.G.; Lee, H.S. Dimethyl sulfoxide reduction by a hyperhermophilic archaeon Thermococcus onnurineus NA1 via a cysteine-cystine redox shuttle (2016), J. Microbiol., 54, 31-38 .
[Pedone 2005] Pedone, E.; Saviano, M.; Bartolucci, S.; Rossi, M.; Ausili, A.; Scirè, A.; Bertoli, E.; Tanfani, F. Temperature-, SDS-, and pH-induced conformational changes in protein disulfide oxidoreductase from the archaeon Pyrococcus furiosus A dynamic simulation and fourier transform infrared spectroscopic study (2005), J. Proteome Res., 4, 1972-1980 .
[Scirè 2010] Scirè, A.; Pedone, E.; Ausili, A.; Saviano, M.; Baldassarre, M.; Bertoli, E.; Bartolucci, S.; Tanfani, F. High hydrostatic pressure-induced conformational changes in protein disulfide oxidoreductase from the hyperthermophilic archaeon Pyrococcus furiosus. A fourier-transform infrared spectroscopic study (2010), Mol. Biosyst., 6, 2015-2022 .